a globoside GalGb4Cer (d18:1(4E)) + H2O = beta-D-Gal-(1->3)-beta-D-GalNAc-(1->3)-alpha-D-Gal-(1->4)-beta-D-Gal-(1->4)-D-Glc + an N-acylsphing-4-enine
Rhea reaction RHEA:77675

Left side:
- a globoside GalGb4Cer (d18:1(4E)) [β-D-Galp-(1→3)-β-D-GalpNAc-(1→3)-α-D-Galp-(1→4)-β-D-Galp-(1→4)-β-D-Glcp-(1↔1')-Cer]: CHEBI:62571; formula C51H89N2O28R, charge 0; SMILES [1*]C(=O)N[C@@H](CO[C@@H]1O[C@H](CO)[C@@H](O[C@@H]2O[C@H](CO)[C@H](O[C@H]3O[C@H](CO)[C@H](O)[C@H](O[C@@H]4O[C@H](CO)[C@H](O)[C@H](O[C@@H]5O[C@H](CO)[C@H](O)[C@H](O)[C@H]5O)[C@H]4NC(C)=O)[C@H]3O)[C@H](O)[C@H]2O)[C@H](O)[C@H]1O)[C@H](O)/C=C/CCCCCCCCCCCCC
- H2O [water]: CHEBI:15377; formula H2O, charge 0; SMILES O
Right side:
- beta-D-Gal-(1->3)-beta-D-GalNAc-(1->3)-alpha-D-Gal-(1->4)-beta-D-Gal-(1->4)-D-Glc [β-D-Galp-(1→3)-β-D-GalpNAc-(1→3)-α-D-Galp-(1→4)-β-D-Galp-(1→4)-D-Glcp]: CHEBI:141842; formula C32H55NO26, charge 0; SMILES CC(=O)N[C@H]1[C@H](O[C@H]2[C@@H](O)[C@@H](CO)O[C@H](O[C@@H]3[C@H](O)[C@@H](O)[C@H](O[C@H]4[C@H](O)[C@@H](O)C(O)O[C@@H]4CO)O[C@@H]3CO)[C@@H]2O)O[C@H](CO)[C@H](O)[C@@H]1O[C@@H]1O[C@H](CO)[C@H](O)[C@H](O)[C@H]1O
- an N-acylsphing-4-enine [N-acylsphingosine]: CHEBI:52639; formula C19H36NO3R, charge 0; SMILES [1*]C(=O)N[C@@H](CO)[C@H](O)/C=C/CCCCCCCCCCCCC
Reaction SMILES (left to right): [1*]C(=O)N[C@@H](CO[C@@H]1O[C@H](CO)[C@@H](O[C@@H]2O[C@H](CO)[C@H](O[C@H]3O[C@H](CO)[C@H](O)[C@H](O[C@@H]4O[C@H](CO)[C@H](O)[C@H](O[C@@H]5O[C@H](CO)[C@H](O)[C@H](O)[C@H]5O)[C@H]4NC(C)=O)[C@H]3O)[C@H](O)[C@H]2O)[C@H](O)[C@H]1O)[C@H](O)/C=C/CCCCCCCCCCCCC.[H]O[H]>>CC(=O)N[C@H]1[C@H](O[C@H]2[C@@H](O)[C@@H](CO)O[C@H](O[C@@H]3[C@H](O)[C@@H](O)[C@H](O[C@H]4[C@H](O)[C@@H](O)C(O)O[C@@H]4CO)O[C@@H]3CO)[C@@H]2O)O[C@H](CO)[C@H](O)[C@@H]1O[C@@H]1O[C@H](CO)[C@H](O)[C@H](O)[C@H]1O.[1*]C(=O)N[C@@H](CO)[C@H](O)/C=C/CCCCCCCCCCCCC
Status: approved, chemically balanced.
Gene Ontology function: GO:0047876 endoglycosylceramidase activity
Specific form of: a globoside GalGb4Cer + H2O = beta-D-Gal-(1->3)-beta-D-GalNAc-(1->3)-alpha-D-Gal-(1->4)-beta-D-Gal-(1->4)-D-Glc + an N-acyl-sphingoid base (RHEA:65556)

Literature: PMID:28179425
